Pathway figure: Proposed pathway by which reduced SPDL1 expression leads to epithelial-mesenchymal transition and promotes cell migration and invasion in colorectal cancer
Paper: SPDL1 inhibition enhances colorectal cancer progression via epidermal growth factor receptor/extracellular signal-regulated kinase pathways. Peng Peng, et al. World J Gastrointest Oncol. 2025 May 15;17(5). PMC12142240, F7
Automatic matches of the figure's words to Homo sapiens gene names (unchecked): EGF, EGFR, SPDL1, CDH1

Caption: Proposed pathway by which reduced SPDL1 expression leads to epithelial-mesenchymal transition and promotes cell migration and invasion in colorectal cancer. EGF: Epidermal growth factor; EGFR: Epidermal growth factor receptor; MEK: Mitogen-activated protein kinase; ERK: Extracellular signal-regulated kinase; EMT: Epithelial-mesenchymal transition
